Pathway figure: Meta Core pathway analysis indicated that cardiac hypertrophy signaling was significantly associated with sesamin-treated samples (P=1.148E-10)
Paper: Novel therapeutic effects of sesamin on diabetes-induced cardiac dysfunction. Tran Duong Thuy, et al. Mol Med Rep. 2017 May;15(5):2949-2956. PMC5428537, F1
Automatic matches of the figure's words to Homo sapiens gene names (unchecked): GAA, MITF, TRPC3, APC, GATA4, ATD, MEF2C, HAND2, HAND1

Caption: Meta Core pathway analysis indicated that cardiac hypertrophy signaling was significantly associated with sesamin-treated samples (P=1.148E-10). Green arrows indicate activation.
